# Orf
KEGG disease H02354
Also called: Contagious pustular dermatitis; Contagious ecthyma
Category: Viral infectious disease

Orf is a highly contagious zoonotic infectious disease caused by orf virus, a parapoxvirus in the Poxviridae family of dsDNA viruses. Orf virus is transmitted to humans by direct or indirect contact with sheep and goats. Its viability on the ground and the ability to reinfect the host has contributed to the spread and maintenance of the infection in many species.

Pathogens
Orf virus

Classification
Human diseases in ICD-11 classification > 01 Certain infectious or parasitic diseases > Viral infections characterised by skin or mucous membrane lesions > Infections due to poxvirus > 1E75  Orf
Genome-based classification of infectious diseases > Viral infections > Infections caused by dsDNA viruses

Cross-references
ICD-11: 1E75
MeSH: D004474

References
Tack DM and Reynolds MG. Zoonotic Poxviruses Associated with Companion Animals. Animals (Basel) 1:377-95 (2011) doi:10.3390/ani1040377
Bergqvist C et al. Orf virus infection. Rev Med Virol 27:e1932 (2017) doi:10.1002/rmv.1932
